Compound: Insulin-like growth factor I
KEGG compound C16131
Also called: Somatomedin C

## Properties
Sequence: GPETLCGAEL VDALQFVCGD RGFYFNKPTG YGSSSRRAPQ TGIVDECCFR SCDLRRLEMY CAPLKPAKSA
Type: Peptide
Organism: Homo sapiens

## Classification
Compounds with biological roles > Hormones and transmitters > Peptide hormones > Insulin-like growth factor 1
Bioactive peptides > Pancreatic peptides > Insulin / C-peptide

## Cross-references
PubChem: 47205441
ChEBI: 80343
NIKKAJI: J2.798.301D
